A biochemical reaction

Equation:
GDP-mannose + Glucomannan <=> GDP + Glucomannan longer by one mannose unit

Compounds:
* GDP (C00035, C10H15N5O11P2)
* GDP-mannose (C00096, C16H25N5O16P2)
* Glucomannan (C01810, H2O(C24H40O20)n)
* Glucomannan longer by one mannose unit (C02101, C6H12O6(C24H40O20)n)

Substrate-product pairs:
* GDP / GDP-mannose (RC00005)
* Glucomannan / Glucomannan longer by one mannose unit (RC00049)

This reaction is GDPmannose:glucomannan 1,4-beta-D-mannosyltransferase.
KEGG reaction R03829

Enzymes:
* glucomannan 4-beta-mannosyltransferase (EC 2.4.1.32)
